Automatic matches of the figure's words to Homo sapiens gene names (unchecked): TGFBI, SMAD3, ARID2
Automatic matches of the figure's words to Mus musculus gene names (unchecked): Tgfbi, Smad3, H3, ac, Arid2

Caption: The proposed mechanism underlying the anti-tumor effects of melatonin. Melatonin arrests cell cycle progression through downregulation of phosphorylated protein kinase B (p-Akt) dependent pathway.
Paper: The Prospective Application of Melatonin in Treating Epigenetic Dysfunctional Diseases. Seth Mikaye Monayo, et al. Front Pharmacol. 2022;13:867500. PMC9163742, F3
Pathway figure: Prospective Application of Melatonin in Treating Epigenetic Dysfunctional Diseases
